Alstrom syndrome
Homo sapiens pathway, WikiPathways WP5202
Classified as: Alstrom syndrome; disease pathway

Alström syndrome is a rare autosomal recessive genetic disorder. This pathway describes the central rule of ALMS1 of which a mutation is causing the syndrome.

Steps of the pathway (the order is not curated; it follows the arrows of the diagram):
1. HSPB11 (IFT25):IFT27 complex stimulates Transport of Gli2 to tip of cilium
2. HSPB11 (IFT25):IFT27 complex binds (SMO, PTCH1, GPR161)
3. (SMO, PTCH1, GPR161) leads to Removal of Smo Ptch1 and GPR161 from cilium
4. BLOC-1 (BLOC1S6:DTNBP1:BLOC1S4:BLOC1S1:SNAPIN complex) leads to Transport of polycystin-2 and trafficks proteins (PMID 28576874)
5. BLOC-1 (BLOC1S6:DTNBP1:BLOC1S4:BLOC1S1:SNAPIN complex) stimulates GPCRs sorting (PMID 20174469)
6. CEP19 binds RABL2A (PMID 28428259)
7. RABL2A binds IFT81:IFT74 complex (PMID 23990561)
8. RABL2A binds IFT172 (PMID 31587445)
9. RABL2A binds IFT27 (PMID 25446516)
10. IFT81:IFT74 complex stimulates Tubulin transport
11. IFT172 leads to Plays roles in primary cilia formation and function, and also in Shh signaling and Gli3 repressor activity (dashed line; Function not very well understood.)
12. PIFO (CIMAP3) leads to Regulation of Smo ciliary translocation and Hh signaling
13. CART complex (MYO5B:ACTN4 complex) leads to Recycling of endosomes
14. DNM3 is converted to DNM3
15. DNM3 catalyses Membrane fission (PMID 27670760)
16. In case of serum-starvation stimulates (RFX1, RFX3, RFX2)
17. ALMS1 -> ALMS1 (transcription/translation) (stimulated by (RFX1, RFX3, RFX2); PMID 20381594, 30421101)
18. ALMS1 binds CEP192 (PMID 30421101)
19. ALMS1 binds RABL2A (dashed line; This interaction has no back-up reference, so this interaction is purely potential; PMID 30421101)
20. ALMS1 binds DTNBP1 (dashed line; This interaction has no back-up reference, so this interaction is purely potential; PMID 30421101)
21. ALMS1 binds GPRASP2 (dashed line; This interaction has no back-up reference, so this interaction is purely potential; PMID 30421101)
22. ALMS1 binds ACTN4 (PMID 22693585, 30421101)
23. ALMS1 binds RILPL1 (dashed line; This interaction has no back-up reference, so this interaction is purely potential; PMID 22693585)
24. ALMS1 binds RNA polymerase II (PMID 22199231)
25. ALMS1 binds DNM3 (dashed line; This interaction has no back-up reference, so this interaction is purely potential; PMID 30421101)
26. ALMS1 binds VCPIP1 (dashed line; This interaction has no back-up reference, so this interaction is purely potential; PMID 30421101)
27. ALMS1 binds TFDP2 (dashed line; This interaction has no back-up reference, so this interaction is purely potential; PMID 30421101)
28. CEP192 binds TUBG1 (PMID 24971877)
29. CEP192 leads to Nucleation of centrosomal microtubules (PMID 17980596)
30. TUBG1 leads to Recruiting to centrosome
31. GPRASP2 leads to Regulation of Smo ciliary translocation and Hh signaling (PMID 26901434)
32. RILPL1 leads to Mediates endosomal trafficking
33. RNA polymerase II leads to Important for sustaining transcriptional activity of RNAPII
34. VCPIP1 binds VCP:NSFL1C:STX5 complex (PMID 12473691)
35. VCP:NSFL1C:STX5 complex is converted to VCPIP1:VCP:NSFL1C complex
36. VCP:NSFL1C:STX5 complex is converted to STX5
37. VCPIP1:VCP:NSFL1C complex stimulates Membrane fusion
38. TFDP2 binds E2F4 (PMID 16418725)
39. E2F4 leads to Regulates target genes and transcription of those genes

Gene products (33): BLOC1S6, DNM3, VCPIP1, VCP, GPRASP2, NSFL1C, STX5, RFX1, TFDP2, CIMAP3, E2F4, IFT172, SMO, CEP192, RFX3, DTNBP1, IFT81, PTCH1, MYO5B, RILPL1, ALMS1, RFX2, IFT74, CEP19, ACTN4, TUBG1, GPR161, RABL2A, IFT25, IFT27, BLOC1S4, BLOC1S1, SNAPIN

Diagram labels: Functions associated with microtubules and cytoskeleton; Functions associated with endosomes; Functions associated transcription of ALMS1 and how ALMS1 influences transcription of other genes; Functions associated with membrane
Notes on components:
- VCP: In literature described as p97
- NSFL1C: In literature described as p47
- STX5: Syntaxin-5, a SNARE protein
- TFDP2: In the reference it was mentioned TFDP3, but the human equivalent is TFDP2.
- HSPB11 (IFT25): Found in mice, this is called 'IFT25'
References:
- Hearn T (2019) ALMS1 and Alström syndrome: a recessive form of metabolic, neurosensory and cardiac deficits. J Mol Med (Berl). PMID 30421101
- Uchiyama K et al. (2002) VCIP135, a novel essential factor for p97/p47-mediated membrane fusion, is required for Golgi and ER assembly in vivo. J Cell Biol. PMID 12473691
- Collin GB et al. (2012) The Alström syndrome protein, ALMS1, interacts with α-actinin and components of the endosome recycling pathway. PLoS One. PMID 22693585
- Yamada M et al. (2019) IFT172 as the 19th gene causative of oral-facial-digital syndrome. Am J Med Genet A. PMID 31587445
- Möller A et al. (2012) Proteomic analysis of mitotic RNA polymerase II reveals novel interactors and association with proteins dysfunctional in disease. Mol Cell Proteomics. PMID 22199231
- Eguether T et al. (2014) IFT27 links the BBSome to IFT for maintenance of the ciliary signaling compartment. Dev Cell. PMID 25446516
- Xie Y et al. (2020) ARHGEF12 regulates erythropoiesis and is involved in erythroid regeneration after chemotherapy in acute lymphoblastic leukemia patients. Haematologica. PMID 31467124
- Marley A et al. (2010) Dysbindin promotes the post-endocytic sorting of G protein-coupled receptors to lysosomes. PLoS One. PMID 20174469
- Jung B et al. (2016) Pitchfork and Gprasp2 Target Smoothened to the Primary Cilium for Hedgehog Pathway Activation. PLoS One. PMID 26901434
- Bhogaraju S et al. (2013) Molecular basis of tubulin transport within the cilium by IFT74 and IFT81. Science. PMID 23990561
- Gomez-Ferreria MA et al. (2007) Human Cep192 is required for mitotic centrosome and spindle assembly. Curr Biol. PMID 17980596
- Nishijima Y et al. (2017) RABL2 interacts with the intraflagellar transport-B complex and CEP19 and participates in ciliary assembly. Mol Biol Cell. PMID 28428259
- Springelkamp H et al. (2015) ARHGEF12 influences the risk of glaucoma by increasing intraocular pressure. Hum Mol Genet. PMID 25637523
- O'Rourke BP et al. (2014) Cep192 controls the balance of centrosome and non-centrosomal microtubules during interphase. PLoS One. PMID 24971877
- Purvis TL et al. (2010) Transcriptional regulation of the Alström syndrome gene ALMS1 by members of the RFX family and Sp1. Gene. PMID 20381594
- Monis WJ et al. (2017) BLOC-1 is required for selective membrane protein trafficking from endosomes to primary cilia. J Cell Biol. PMID 28576874
- Milton A et al. (2006) A functionally distinct member of the DP family of E2F subunits. Oncogene. PMID 16418725
- Antonny B et al. (2016) Membrane fission by dynamin: what we know and what we need to know. EMBO J. PMID 27670760